# Beta-1,4 N-acetylgalactosaminyltransferase 1 (gene B4GALNT1, UniProt Q00973, HMDBP00873, locus 12q13.3); also called (N-acetylneuraminyl)-galactosylglucosylceramide, GM2/GD2 synthase, GalNAc-T

Organism: Homo sapiens
Type: enzyme
EC: 2.4.1.92
Location: Golgi apparatus membrane; Single-pass type II membrane protein
General function: Involved in transferase activity, transferring hexosyl groups
Specific function: Involved in the biosynthesis of gangliosides GM2, GD2 and GA2.
Domains: Glycos_transf_2 (PF00535)

## Reactions
UDP-N-acetyl-alpha-D-galactosamine + O-(N-acetyl-alpha-neuraminyl)-(2->3)-O-beta-D-galactopyranosyl-(1->4)-beta-D-glucopyranosyl-(1<->1)-ceramide = Uridine 5'-diphosphate + O-2-(acetylamino)-2-deoxy-beta-D-galactopyranosyl-(1->4)-O-(N-acetyl-alpha-neuraminyl-(2->3))-O-beta-D-galactopyranosyl-(1->4)-beta-D-glucopyranosyl-(1<->1)-ceramide (experimental data)
UDP-N-acetyl-D-galactosamine + Lactosylceramide = UDP+GA2 (experimental data; R05938)
UDP-N-acetyl-D-galactosamine + GM3 = UDP+GM2 (experimental data; R05939)
UDP-N-acetyl-D-galactosamine + GD3 = UDP+GD2 (experimental data; R05946)
UDP-N-acetyl-D-galactosamine + GT3 = UDP+GT2 (experimental data; R05952)

## Pathways
Glycosphingolipid biosynthesis - ganglio series (map00604); protein glycosylation

## Associated metabolites
N-Glycoloylganglioside GM2; Ganglioside GM2 (d18:1/12:0); Ganglioside GM2 (d18:1/9Z-18:1); Ganglioside GM2 (d18:1/16:0); Ganglioside GM2 (d18:1/18:0); Ganglioside GM2 (d18:1/20:0); Ganglioside GM2 (d18:1/22:0); Ganglioside GM2 (d18:1/24:1(15Z)); Ganglioside GM2 (d18:1/26:1(17Z)); Ganglioside GM2 (d18:1/26:0); Ganglioside GM2 (d18:1/24:0); Ganglioside GM2 (d18:1/25:0); LacCer(d18:1/12:0); LacCer(d18:1/24:1(15Z)); LacCer(d18:1/26:1(17Z)); LacCer(d18:1/26:0); LacCer(d18:1/25:0); Uridine diphosphate-N-acetylgalactosamine; Uridine 5'-diphosphate; Ganglioside GM3 (d18:1/12:0); Ganglioside GM3 (d18:1/9Z-18:1); Ganglioside GM3 (d18:1/16:0); Ganglioside GM3 (d18:1/18:0); Ganglioside GM3 (d18:1/20:0); Ganglioside GM3 (d18:1/22:0); Ganglioside GM3 (d18:1/24:1(15Z)); Ganglioside GM3 (d18:1/26:1(17Z))); Ganglioside GM3 (d18:1/26:0); Ganglioside GM3 (d18:1/24:0); Ganglioside GM3 (d18:1/25:0); Ganglioside GA2 (d18:1/12:0); Ganglioside GA2 (d18:1/9Z-18:1); Ganglioside GA2 (d18:1/16:0); Ganglioside GA2 (d18:1/18:0); Ganglioside GA2 (d18:1/20:0); Ganglioside GA2 (d18:1/22:0); Ganglioside GA2 (d18:1/24:1(15Z)); Ganglioside GA2 (d18:1/26:1(17Z)); Ganglioside GA2 (d18:1/26:0); Ganglioside GA2 (d18:1/24:0); Ganglioside GA2 (d18:1/25:0); Ganglioside GD3 (d18:1/12:0); Ganglioside GD3 (d18:1/9Z-18:1); Ganglioside GD3 (d18:1/16:0); Ganglioside GD3 (d18:1/18:0); Ganglioside GD3 (d18:1/20:0); Ganglioside GD3 (d18:1/22:0); Ganglioside GD3 (d18:1/24:1(15Z)); Ganglioside GD3 (d18:1/26:1(17Z)); Ganglioside GD3 (d18:1/26:0); Ganglioside GD3 (d18:1/24:0); Ganglioside GD3 (d18:1/25:0); Lactosamine; LacCer(d18:1/16:0); Ganglioside GM2 (d18:0/12:0) (PMID 12486725); Ganglioside GM2 (d18:0/14:0) (PMID 12486725); Ganglioside GM2 (d18:0/16:0) (PMID 12486725); Ganglioside GM2 (d18:0/18:0) (PMID 12486725); Ganglioside GM2 (d18:0/18:1(11Z)) (PMID 12486725); Ganglioside GM2 (d18:0/18:1(9Z)) (PMID 12486725); Ganglioside GM2 (d18:0/20:0) (PMID 12486725); Ganglioside GM2 (d18:0/22:0) (PMID 12486725); Ganglioside GM2 (d18:0/22:1(13Z)) (PMID 12486725); Ganglioside GM2 (d18:0/23:0) (PMID 12486725); Ganglioside GM2 (d18:0/24:0) (PMID 12486725); Ganglioside GM2 (d18:0/24:1(15Z)) (PMID 12486725); Ganglioside GM2 (d18:0/25:0) (PMID 12486725); Ganglioside GM2 (d18:0/26:0) (PMID 12486725); Ganglioside GM2 (d18:0/26:1(17Z)) (PMID 12486725); Ganglioside GM2 (d18:1/14:0) (PMID 12486725); Ganglioside GM2 (d18:1/18:1(11Z)) (PMID 12486725); Ganglioside GM2 (d18:1/22:1(13Z)) (PMID 12486725); Ganglioside GM2 (d18:1/23:0) (PMID 12486725); LacCer(d18:1/18:0); LacCer(d18:1/22:0); LacCer(d18:1/24:0); UDP-N-acetyl-alpha-D-galactosamine; Ganglioside GM2; Ganglioside GM3

## Gene Ontology
Biological process: protein glycosylation; spermatogenesis; carbohydrate metabolic process; lipid glycosylation; glycosphingolipid metabolic process; ganglioside biosynthetic process; lipid storage
Cellular component: integral to Golgi membrane; plasma membrane; membrane
Component: membrane part; intrinsic to membrane; intrinsic to organelle membrane; intrinsic to golgi membrane; integral to golgi membrane; cell part
Function: transferase activity; transferase activity, transferring hexosyl groups; transferase activity, transferring glycosyl groups; catalytic activity
Molecular function: (N-acetylneuraminyl)-galactosylglucosylceramide N-acetylgalactosaminyltransferase activity
Process: metabolic process; primary metabolic process; lipid metabolic process; cellular lipid metabolic process; lipid modification; lipid glycosylation

## References
PMID 1601877, PMID 8120069, PMID 11018043